Organism: Synechococcus sp. (strain CC9311)

Sub-pathway: L-seryl-tRNA(Sec) from L-serine and tRNA(Sec)
Step 1 of 1: Serine--tRNA ligase, gene serS (sync_2091), UniProt Q0I8C9, EC 6.1.1.11
  tRNA(Ser) + L-serine + ATP = L-seryl-tRNA(Ser) + AMP + diphosphate + H(+) [RHEA:12292]
  tRNA(Sec) + L-serine + ATP = L-seryl-tRNA(Sec) + AMP + diphosphate + H(+) [RHEA:42580]
  Location: Cytoplasm
  Evidence for the pathway: by sequence model

Pathway: selenocysteinyl-tRNA(Sec) biosynthesis (aminoacyl-trna biosynthesis) in Synechococcus sp. (strain CC9311).
